Regulon: ArgP regulon
Species: Escherichia coli K-12 MG1655
Database: RegulonDB 14.5
Description: ArgP, for "arginine protein," controls the transcription of genes involved in the arginine transport system and genes involved in DNA replication. DNA replication is also regulated directly by ArgP when the protein binds to three 13-mers located in the origin of replication (OriC), which blocks the DNA opening by DnaA and inhibits this cellular process DNA binding by ArgP is prevented when the serine protease Do (DegP) hydrolyzes this transcriptional regulator . ArgP was first identified as an inhibitor of oriC-initiated DNA replication in vitro. It has also subsequently been described as a nucleoid-associated protein that shows apparently sequence-nonspecific DNA-binding activity ArgP is a noncanonical regulator, as it binds to a number of additional sites in the genome without an apparent direct regulatory effect, exhibiting low-affinity binding to these additional sites. To activate transcription, ArgP recognizes AT-rich DNA-binding sites, but no consensus sequence has been identified.
Encoded by: argP
Also called: ArgP; IciA
Active forms: DNA-binding transcriptional dual regulator ArgP
Inactive forms: ArgP-L-lysine
Effectors that inactivate it: L-lysine
Effectors bound in the interactions listed: L-arginine
Regulator type: transcription factor
Targets: 15 genes (14 activated, 1 repressed, 0 both)
Sequences: binding site in capitals, flanks in lower case

Regulated transcription units and genes:
- lysP (promoter lysPp, sigma70): lysP, lysine:H+ symporter
    activator, site gagattggctGCTTTACTTATAATCCCTGGgcgatcatga at -82.5 from the transcription start; confirmed evidence (a person inferred or reviewed a computer inference of sequence function based on similarity to a consensus sequence.; binding of purified proteins; site mutation; inferred by curator; gene expression analysis; high-throughput dna affinity purification (dap) sequencing). PMID 21441513, 21890697, 29146251, 34824476
    activator, site taatccctggGCGATCATGAAGGTGTCTTAtaaccgtgta at -62.5 from the transcription start; confirmed evidence (a person inferred or reviewed a computer inference of sequence function based on similarity to a consensus sequence.; binding of purified proteins; site mutation; inferred by curator; gene expression analysis; high-throughput dna affinity purification (dap) sequencing). PMID 21441513, 21890697, 29146251, 34824476
- gdhA (promoter gdhAp, sigma70): gdhA, glutamate dehydrogenase
    activator, site atcgcatttgGTTATGAGATTACTCTCGTTattaatttgc at -79.5 from the transcription start; confirmed evidence (binding of purified proteins; site mutation; gene expression analysis). PMID 21890697, 29146251
    activator, site tactctcgttATTAATTTGCTTTCCTGGGTcatttttttc at -59.5 from the transcription start; confirmed evidence (binding of purified proteins; site mutation; gene expression analysis). PMID 29146251
- lysC (promoter lysCp1, sigma70): lysC, aspartate kinase III
    activator; strong evidence (binding of purified proteins; gene expression analysis). PMID 21890697
- lysA (promoter lysAp, sigma70): lysA, diaminopimelate decarboxylase
    activator; strong evidence (binding of purified proteins; gene expression analysis). PMID 21890697
- dapD (promoter dapDp, sigma70): dapD, tetrahydrodipicolinate succinylase
    activator; strong evidence (binding of purified proteins; gene expression analysis). PMID 21890697
- asd: asd, aspartate-semialdehyde dehydrogenase
    activator; strong evidence (binding of purified proteins; gene expression analysis). PMID 21890697
- argP (promoter argPp): argP, DNA-binding transcriptional dual regulator ArgP
    repressor when bound to L-arginine, site ctgacacaaaATTGTGTCATAGTGCAGGAAaaagcattta at -16.5 from the transcription start; weak evidence (a person inferred or reviewed a computer inference of sequence function based on similarity to a consensus sequence.; inferred by curator; gene expression analysis). PMID 10600368
    repressor when bound to L-arginine, site acggcttcggTATATGCAACCTGACACAAAattgtgtcat at -36.5 from the transcription start; weak evidence (a person inferred or reviewed a computer inference of sequence function based on similarity to a consensus sequence.; inferred by curator). PMID 10600368
- argO (promoter argOp, sigma70): argO, L-arginine exporter
    activator when bound to L-arginine, site cttattagttTTTCTGATTGCCAATTAATAttatcaattt at -53.5 from the transcription start; confirmed evidence (a person inferred or reviewed a computer inference of sequence function based on similarity to a consensus sequence.; binding of purified proteins; site mutation; inferred by curator; gene expression analysis; high-throughput dna affinity purification (dap) sequencing). PMID 15150242, 17504942, 19906180, 21890697, 29146251, 34824476
    activator when bound to L-arginine, site ccaattaataTTATCAATTTCCGCTAATAAcaatcccgcg at -33.5 from the transcription start; confirmed evidence (binding of purified proteins; binding of cellular extracts; a person inferred or reviewed a computer inference of sequence function based on similarity to a consensus sequence.; site mutation; gene expression analysis; high-throughput dna affinity purification (dap) sequencing). PMID 15150242, 17504942, 18502871, 19906180, 21890697, 29146251, 34824476
- dnaAN-recF (promoter dnaAp1): dnaA, chromosomal replication initiator protein DnaA; dnaN, β sliding clamp; recF, recombination mediator protein RecF
    activator, site taagccaattTTTGTCTATGGTCATTAAATtttccaatat at -69.5 from the transcription start; strong evidence (binding of purified proteins; inferred by curator; gene expression analysis). PMID 21890697, 8825783, 8995231, 9254708
    activator, site tcattatcgaCTTTTGTTCGAGTGGAGTCCgccgtgtcac at 219.5 from the transcription start; strong evidence (binding of purified proteins; inferred by curator; gene expression analysis). PMID 21890697, 8825783, 8995231, 9254708
    activator, site gtcattaaatTTTCCAATATGCGGCGTAAAtcgtgcccgc at -49.5 from the transcription start; strong evidence (binding of purified proteins; inferred by curator; gene expression analysis). PMID 21890697, 8825783, 8995231, 9254708
- nrdAB-yfaE (promoter nrdAp, sigma70): nrdA, ribonucleoside-diphosphate reductase 1 subunit α; nrdB, ribonucleoside-diphosphate reductase 1 subunit β; yfaE, ferredoxin-like diferric-tyrosyl radical cofactor maintenance protein YfaE
    activator, site tacatcagatTATGTGATGACTCGTGCTTAgatcaatttt at -244.5 from the transcription start; strong evidence (binding of purified proteins; inferred by curator; gene expression analysis). PMID 21890697, 9819053
    activator, site aatctcttacATTCGCTTATATATTGACCAcaactgatac at -281.5 from the transcription start; strong evidence (binding of purified proteins; inferred by curator; gene expression analysis). PMID 21890697, 9819053
    activator, site atggcttagcATTTAACAATAACCGAATAGaaaacaacca at -334.5 from the transcription start; strong evidence (binding of purified proteins; inferred by curator; gene expression analysis). PMID 21890697, 9819050
    activator, site cttagatcaaTTTTTGCAATCATTAGCAAAaagattaata at -218.5 from the transcription start; strong evidence (binding of purified proteins; inferred by curator; gene expression analysis). PMID 21890697, 9819053
    activator, site aaaagattaaTAAGCCATCTATATCAATTTatctaaccta at -190.5 from the transcription start; strong evidence (binding of purified proteins; inferred by curator; gene expression analysis). PMID 21890697, 9819053
    activator, site tttatctaacCTATTATGCCGTTCAAGAAAtcgccgaaca at -163.5 from the transcription start; strong evidence (binding of purified proteins; inferred by curator; gene expression analysis). PMID 21890697, 9819053
- dapB (promoter dapBp1, sigma70): dapB, 4-hydroxy-tetrahydrodipicolinate reductase
    activator, site atccctccctGTTTATCATTAATTTCTAATtatcagcgtt at -61.5 from the transcription start; confirmed evidence (binding of purified proteins; site mutation; gene expression analysis). PMID 29146251
    activator, site gactcatgccTTTCACTGATATCCCTCCCTgtttatcatt at -81.5 from the transcription start; confirmed evidence (a person inferred or reviewed a computer inference of sequence function based on similarity to a consensus sequence.; binding of cellular extracts; binding of purified proteins; site mutation; inferred by curator; gene expression analysis). PMID 18502871, 21890697, 29146251
